Relations of Homo sapiens PTOV1-AS2 in Comparative Toxicogenomics Database, through Pathway Commons

PTOV1-AS2 is affected by formaldehyde [PMID 27905399]; sodium arsenite [PMID 34032870].